# Ependymoblastoma
Organism: Homo sapiens
Source: DisGeNet, disease

Members (8):
EWSR1, HES1, HEY1, NOTCH2, PMS2, PON1, PTCH1, SMO